Complex: CAP1-LDLR-PCSK9 complex
Species: Homo sapiens
Database: CORUM
Description: The membrane-bound CAP1 interacts with PCSK9 and induces PCSK9-mediated LDLR degradation leading to increased LDL-C levels (PMID: 31419281). CAP1 enhances the function of PCSK9, likely by twisting the protein into a closed configuration that exposes the M2 subdomain needed for targeting the PCSK9-LDLR complex to degradation compartments (PMID: 36566984).
Synonyms: PCSK9-CAP1-LDLR complex
Functions: regulation of low-density lipoprotein particle clearance; low-density lipoprotein particle binding; cholesterol homeostasis; lysosomal protein catabolic process
Cell line: HepG2 cells; HEK293 cells
Purification: anti tag coimmunoprecipitation
Reference: PMID 31419281

Subunits (3):
- LDLR (low density lipoprotein receptor): Low-density lipoprotein receptor
- CAP1 (cyclase associated actin cytoskeleton regulatory protein 1): Adenylyl cyclase-associated protein 1
- PCSK9 (proprotein convertase subtilisin/kexin type 9): Proprotein convertase subtilisin/kexin type 9
